Ankrah2021 - Genome scale metabolic model of Drosophila gut microbe Acetobacter fabarum (BioModels MODEL2002040002): Sink reaction
Organism: Acetobacter fabarum
3 reactions.

Boundary reactions, cytoplasm, leaves the system: Dialurate; S-Adenosyl-4-methylthio-2-oxobutanoate; 5'-deoxyribose.